Diminished proliferation of activated B lymphocytes
Key event 2395, AOP-Wiki

Level of organisation: Cellular
Upstream events: Inhibition, Nuclear factor kappa B (NF-kB); Diminished survival of naive B lymphocytes
Downstream events: Diminished differentiation of activated B lymphocytes

Part of:
- PPARgamma activation leads to a diminished vaccine response (AOP 618, as key event)